KIF3A: innate immunity interactions
Curated in InnateDB. Organism: Homo sapiens.

- APP physically associates with KIF3A (physical association). protein array, PMID 21832049